# (Glc4,6Pyr)1 (L1dAlt)1 (LRha)1
KEGG glycan G09580

[Properties]
Mass: 542.5
Composition: (Glc4,6Pyr)1 (L1dAlt)1 (LRha)1

[Comment]
Pyr:1-carboxyethylidene (pyruvic acid acetal)
